(R)-pantothenate biosynthesis in Ectopseudomonas mendocina (strain ymp) (Pseudomonas mendocina)

Class: Cofactor biosynthesis

Sub-pathway: (R)-pantoate from 3-methyl-2-oxobutanoate
Step 1 of 2: 3-methyl-2-oxobutanoate hydroxymethyltransferase, gene panB (Pmen_3592), UniProt A4XYC4, EC 2.1.2.11
  (6R)-5,10-methylene-5,6,7,8-tetrahydrofolate + 3-methyl-2-oxobutanoate + H2O = 2-dehydropantoate + (6S)-5,6,7,8-tetrahydrofolate [RHEA:11824]
  Cofactors: Mg(2+)
  Location: Cytoplasm
  Evidence for the pathway: by sequence model

Sub-pathway: (R)-pantothenate from (R)-pantoate and beta-alanine
Step 1 of 1: Pantothenate synthetase, gene panC (Pmen_3593), UniProt A4XYC5, EC 6.3.2.1
  (R)-pantoate + beta-alanine + ATP = (R)-pantothenate + AMP + diphosphate + H(+) [RHEA:10912]
  Location: Cytoplasm
  Evidence for the pathway: by sequence model
